Drug group: Clobetasone
KEGG drug group DG00411

Class
Anti-inflammatory
DG01955  Corticosteroid
DG02068  Glucocorticoid

Members
D07717  Clobetasone (INN)
D01273  Clobetasone butyrate (JAN/USAN)  <JP>

Comment
ATC code: D07AB01 S01BA09
